Ncl: innate immunity interactions
Curated in InnateDB. Organism: Mus musculus.

Eed physically associates with Ncl (physical association). coimmunoprecipitation, stem cell, embryo, PMID 24457600